Pathway figure: Current model of Cln3 function in Dictyostelium
Paper: Recent Insights into NCL Protein Function Using the Model Organism Dictyostelium discoideum. Meagan D. McLaren, et al. Cells. 2019 Feb;8(2):115. PMC6406579, F3
Text mining of the figure suggests these Homo sapiens genes: TPP1, CTSD, CLN3

Caption: Current model of Cln3 function in Dictyostelium. (1) Cln3 localizes primarily to the contractile vacuole (CV) system, and to a smaller extent, compartments of the endocytic pathway and the Golgi complex. (2) Cln3 function is linked to mitosis. (3) Loss of cln3 increases the rate of cell proliferation, alters cytokinesis, decreases the efficiency of regulatory volume decrease (RVD), reduces adhesion, delays aggregation, causes cells to develop precociously, and impairs spore integrity. (4) Loss of cln3 reduces the intracellular level of CsaA protein. (5) Loss of cln3 increases the expression of tpp1A during osmotic stress and increases TPP1 enzymatic activity. (6) Cln3 modulates the secretion of AprA and CfaD. (7) Loss of cln3 increases the secretion of Tpp1F, Cln5, CtsD, CadA, and selected cysteine proteases. (8) Loss of cln3 reduces the secretion of CMF during growth.
